IRF2BP1 (interferon regulatory factor 2 binding protein 1)
Signalling relations curated in SPIKE. Organism: Homo sapiens.

Interacts with: ATF2 [PMID 18671972]; JDP2 (IP) [PMID 18671972]; PTBP1 (IP) [PMID 16713569]; SMAD1 (Y2H) [PMID 15231748]